Organism: Lactococcus lactis subsp. cremoris (strain MG1363)

Member: tRNA (guanine-N(7)-)-methyltransferase, gene trmB (llmg_1811), UniProt A2RM55, EC 2.1.1.33
  guanosine(46) in tRNA + S-adenosyl-L-methionine = N(7)-methylguanosine(46) in tRNA + S-adenosyl-L-homocysteine [RHEA:42708]
  Evidence for the pathway: by sequence model

Pathway: N(7)-methylguanine-tRNA biosynthesis (trna modification) in Lactococcus lactis subsp. cremoris (strain MG1363).
